Relations of Homo sapiens CAMK2A in Comparative Toxicogenomics Database, through Pathway Commons
Pathway Commons computed the links between genes from records about chemicals. Many just mean that two genes share a chemical or a treatment in the cited papers.

CAMK2A has its expression controlled by PPARA [PMID 19710929].
CAMK2A is affected by Aflatoxin B2 alpha [PMID 30157460]; Arsenic [PMID 25304211]; Glyphosate [PMID 31874349]; KN-93 [PMID 28025122]; S-allylcysteine [PMID 23465592]; aflatoxin B1 [PMID 30157460]; amiodarone [PMID 19774075]; benzo[a]pyrene [PMID 21839799, 27901495, 30157460, 35870112]; benzo[e]pyrene [PMID 30157460]; cannabidiol [PMID 28025562]; cobalt dichloride [PMID 19376846]; cyfluthrin [PMID 32028016]; cypermethrin [PMID 32028016]; ivermectin [PMID 32959892]; methapyrilene [PMID 30157460]; niclosamide [PMID 36318118]; pirinixic acid [PMID 19710929]; platycodin D [PMID 23319015]; sodium arsenite [PMID 28589171]; valproic acid [PMID 29154799].